Candidate Homo sapiens genes, from OCR of the figure and alias matching: TNF, CCL25, KDR, INHBC, EGF, LIF, CCR2, AMH, LTA, CNTFR, FAS, CCL23, SP7, SF, LEPR, CCL2, EDA, EDAR, GHR, GH2, PRLR, MPL, ILK, UBC, PIGF, IL17RB, OSM, INHA, OSMR, IL7, CD4, MPI, SI, LEP, TNFSF4, IL19, TSLP

Caption: Key biological pathways with DNB genes in cytokine-cytokine receptor interaction and PPAR signaling pathway.
Paper: Detecting Early Warning Signal of Influenza A Disease Using Sample-Specific Dynamical Network Biomarkers. Shanshan Zhu, et al. Biomed Res Int. 2018;2018:6807059. PMC5831949, F3
Pathway figure: Key biological pathways with DNB genes in cytokine-cytokine receptor interaction and PPAR signaling pathway
